naphthalene degradation (anaerobic)

4 reactions in ModelSEED biochemistry, ordered through shared intermediates.

1. unnamed reaction (rxn46755): ATP + CoA + 2-Naphthoic acid <=> PPi + AMP + 2-Naphthoyl-CoA. dG'0 -2.8 +/- 0.4 kcal/mol (eQuilibrator)
2. 2-naphthoyl-coenzyme A reductase (rxn45182): 2-Naphthoyl-CoA + Donor-H2 <=> Acceptor + 5,6-dihydro-2-naphthoyl-CoA
3. unnamed reaction (rxn45924): Donor-H2 + 5,6-dihydro-2-naphthoyl-CoA <=> Acceptor + 5,6,7,8-tetrahydro-2-naphthoayl-coenzyme A
4. unnamed reaction (rxn47107): H2O + 2-Naphthoic acid => H2CO3 + Naphthalene. dG'0 -3.9 +/- 0.5 kcal/mol (eQuilibrator)

Classes: Naphthalene Degradation; Aromatic Compound Degradation; Degradation/Utilization/Assimilation